EC 2.3.1.159: acridone synthase (BRENDA)
Reaction: 3 malonyl-CoA + N-methylanthraniloyl-CoA = 4 CoA + 1,3-dihydroxy-N-methylacridone + 3 CO2 + H2O
Class: Transferases > Acyltransferases > Transferring groups other than aminoacyl groups
Synonyms: acridone synthase, ACS, ACS2, PKS1, synthatase, acridone (9Cl)
KEGG pathways: Biosynthesis of secondary metabolites; Flavonoid biosynthesis
MetaCyc pathways: acridone alkaloid biosynthesis; aromatic polyketides biosynthesis; flavonoid biosynthesis; flavonoid biosynthesis (in equisetum); flavonoid di-C-glucosylation; naringenin biosynthesis (engineered); xanthohumol biosynthesis

Baumert, A.; Maier, W.; Gröger, D.; Deutzmann, R. Purification and properties of acridone synthase from cell suspension cultures of Ruta graveolens L. (1994), Z. Naturforsch. C, 49, 26-32.
Organisms: Ruta graveolens
Natural substrates and products: malonyl-CoA + N-methylanthraniloyl-CoA -> CoA + 1,3-dihydroxy-N-methylacridone + CO2
Inhibitors (-): iodoacetamide (0.5 mM: 95% inhibition); N-ethylmaleimide (1 mM: 100% inhibition); p-chloromercuribenzoate (0.5 mM: 95% inhibition)
KM: 0.0106 mM for N-methylanthraniloyl-CoA (partially purified enzyme); 0.0328 mM for malonyl-CoA (partially purified enzyme)
Specific activity: 6.035 µmol/min/mg (purified enzyme)
Source tissue: cell suspension culture
Subunits: dimer (2 * 40000, SDS-PAGE)
Molecular weight: amino acid sequence determination; 40000 Da (2 * 40000, SDS-PAGE); 69000 Da (gel filtration)
Temperature optimum: 32 °C (assay at)
Storage: -70°C, partially purified, stable for at least 4 weeks

Maier, W.; Baumert, A.; Schumann, B.; Furukawa, H.; Gr๖ger, D. Synthesis of 1,3-dihydroxy-N-methylacridone and its conversion to rutacridone by cell-free extracts of Ruta-graveolens cell cultures (1993), Phytochemistry, 32, 691-698.
Organisms: Ruta graveolens
Natural substrates and products: malonyl-CoA + N-methylanthraniloyl-CoA -> CoA + 1,3-dihydroxy-N-methylacridone + CO2

Lukacin.R.; Springob, K.; Urbanke, C.; Ernwein, C.; Schröder, G.; Schröder, J.; Matern, U. Native acridone synthases I and II from Ruta graveolens L. form homodimers (1999), FEBS Lett., 448, 135-140.
Organisms: Ruta graveolens
Protein: 2 isozymes I and II
Natural substrates and products: malonyl-CoA + N-methylanthraniloyl-CoA -> CoA + 1,3-dihydroxy-N-methylacridone + CO2 (involved in the biosynthesis of all acridone alkaloids)
Substrates and products: malonyl-CoA + N-methylanthraniloyl-CoA -> CoA + 1,3-dihydroxy-N-methylacridone + CO2
KM: 0.005 mM for malonyl-CoA (isozyme II); 0.013 mM for malonyl-CoA (isozyme I); 0.062 mM for N-methylanthraniloyl-CoA (isozyme I); 0.077 mM for N-methylanthraniloyl-CoA (isozyme II)
Specific activity: 0.18 µmol/min/mg (crude extract); 9.54 µmol/min/mg (purified recombinant isozyme I); 14.16 µmol/min/mg (purified recombinant isozyme II)
Source tissue: cell suspension culture (strain R-20)
Subunits: dimer (2 * 44000-45000, isozyme I and II, analytical ultracentrifugation and SDS-PAGE)
Molecular weight: 44000 Da (isozyme I, gel filtration); 45000 Da (about, isozyme II, gel filtration); 81000 Da (isozyme I, analytical ultracentrifugation); 82000 Da (isozyme II, analytical ultracentrifugation)
pH optimum: 7 (isozyme II); 7.5 (isozyme I)
pH range: 6-9 (isozyme I, assay range); 6-7.5 (isozyme II, assay range)
Temperature optimum: 32 °C (isozyme I); 40 °C (isozyme II)
Cloning: expression in Escherichia coli strain M15
Names used: ACS

Junghanns, K.T.; Kneusel, R.E.; Groger, D.; Matern, U. Differential regulation and distribution of acridone synthase in Ruta graveolens (1998), Phytochemistry, 49, 403-411.
Organisms: Ruta graveolens
Natural substrates and products: malonyl-CoA + N-methylanthraniloyl-CoA -> CoA + 1,3-dihydroxy-N-methylacridone + CO2 (activity is increased upon treatment with crude elicitors from the cell wall of Phytophthora megasperma f. sp. glycinea, syn. Phytophthora sojae, and decreased upon light irradiation); malonyl-CoA + N-methylanthraniloyl-CoA -> CoA + 1,3-dihydroxy-N-methylacridone + CO2 (involved in the biosynthesis of all acridone alkaloids)
Substrates and products: malonyl-CoA + N-methylanthraniloyl-CoA -> CoA + 1,3-dihydroxy-N-methylacridone + CO2
Activators (+): induced activity by addition of crude elicitors from the cell wall of Phytophthora megasperma f. sp. glycinea, syn. Phytophthora sojae
Inhibitors (-): light irradiation decreases activity
Source tissue: cell suspension culture (strain R-20); hypocotyl (endodermis and vascular tissue, mRNA and protein); root (adjacent to the rhizodermis, mRNA and protein)
Names used: ACS

Junghanns, K.T.; Kneusel, R.E.; Baumert, A.; Maier, W.; Groeger, D.; Matern, U. Molecular cloning and heterologous expression of acridone synthase from elicited Ruta graveolens L. cell suspension cultures (1995), Plant Mol. Biol., 27, 681-692.
Organisms: Ruta graveolens
Protein: ACS2 (Q9FSC0)
Natural substrates and products: malonyl-CoA + N-methylanthraniloyl-CoA => CoA + 1,3-dihydroxy-N-methylacridone + CO2 (activity is increased upon treatment with crude elicitors from the cell wall of Phytophthora megasperma f. sp. glycinea, syn. Phytophthora sojae, and decreased upon light irradiation)
Substrates and products: malonyl-CoA + N-methylanthraniloyl-CoA => CoA + 1,3-dihydroxy-N-methylacridone + CO2
Source tissue: cell suspension culture
Subunits: monomer (1 * 42000, recombinant enzyme from Escherichia coli, SDS-PAGE and western blot analysis)
Molecular weight: 42000 Da (1 * 42000, recombinant enzyme from Escherichia coli, SDS-PAGE and western blot analysis); 44000 Da (recombinant enzyme from E. coli, gel filtration)
Cloning: expression in Escherichia coli strain BL21 (DE3)pLys S and in lambda phages via Escherichia coli host, DNA sequence determination; expression level in Escherichia coli is decreased by light irradiation and increased by treatment with elicitors from the cell wall of Phytophthora megasperma f. sp. glycinea
Names used: ACS

Springob, K.; Lukacin, R.; Ernwein, C.; Groning, I.; Matern, U. Specificities of functionally expressed chalcone and acridone synthases from Ruta graveolens (2000), Eur. J. Biochem., 267, 6552-6559.
Organisms: Ruta graveolens
Protein: 2 isozymes I and II
Reaction and mechanism: 3 malonyl-CoA + N-methylanthraniloyl-CoA = 4 CoA + 1,3-dihydroxy-N-methylacridone + 3 CO2 + H2O (two-step mechanism)
Natural substrates and products: malonyl-CoA + N-methylanthraniloyl-CoA => CoA + 1,3-dihydroxy-N-methylacridone + CO2
Substrates and products: malonyl-CoA + 4-coumaroyl-CoA -> CoA + naringenin chalcone (isozyme I shows 16% activity and isozyme II shows 12% activity compared to the activity with N-methylanthraniloyl-CoA as substrate, respectively)
Specific activity: 9.54 µmol/min/mg (purified recombinant isozyme I); 14.16 µmol/min/mg (purified recombinant isozyme II)
Source tissue: cell suspension culture
Cloning: expression in Escherichia coli strain BL21 (DE3)pLys S and in lambda phages via Escherichia coli host, DNA sequence comparison of 4 clones and also with the DNA sequence of Ruta graveolens chalcone synthase
Names used: ACS

Lukacin, R.; Schreiner, S.; Matern, U. Transformation of acridone synthase to chalcone synthase (2001), FEBS Lett., 508, 413-417.
Organisms: Ruta graveolens
Protein: 2 isozymes I and II
Reaction and mechanism: 3 malonyl-CoA + N-methylanthraniloyl-CoA = 4 CoA + 1,3-dihydroxy-N-methylacridone + 3 CO2 + H2O (two-step mechanism)
Natural substrates and products: malonyl-CoA + N-methylanthraniloyl-CoA => CoA + 1,3-dihydroxy-N-methylacridone + CO2
Substrates and products: malonyl-CoA + 4-coumaroyl-CoA -> CoA + naringenin chalcone (wild-type shows low activity, while mutants show highly increased activity)
Variants: S132T/A133S/V265F (site-directed mutagenesis, exchange of 3 residues, responsible for substrate activity, by the corresponding amino acids of chalcone synthase results in transformation of the enzyme to a chalcone synthase, 25fold increased activity, with only 36% remaining acridone synthase activity compared to wild-type); V265F (site-directed mutagenesis, 75% reduction of ACS catalytic activity, but 2fold increased chalcone synthase activity)
Molecular weight: structure model of isozyme II
Cloning: expression of wild-type and mutants in Escherichia coli
Names used: ACS

Wanibuchi, K.; Zhang, P.; Abe, T.; Morita, H.; Kohno, T.; Chen, G.; Noguchi, H.; Abe, I. An acridone-producing novel multifunctional type III polyketide synthase from Huperzia serrata (2007), FEBS J., 274, 1073-1082.
Organisms: Huperzia serrata
Protein: Pks1 (A3E7Z7) (recombinant enzyme expressed in Escherichia coli)
Substrates and products: 4-coumaroyl-CoA + 3 malonyl-CoA -> naringenin chalcone + 4 CoA + 3 CO2 (product: small amounts of bisnoryangonin and 4-coumaroyltriacetic acid lactone are formed as byproducts); 4-methoxycinnamoyl-CoA + malonyl-CoA -> ? + CoA + CO2; acetyl-CoA + malonyl-CoA -> ? + CoA + CO2; benzoyl-CoA + malonyl-CoA -> 2,3',4,6-tetrahydroxybenzophenone + CoA + CO2; hexanoyl-CoA + malonyl-CoA -> ? + CoA + CO2; enzyme accepts bulky substrates as starters and carries out one to three condensations to yield various aromatic tetraketides along with some di- and triketides; N-methylanthraniloyl-CoA + 3 malonyl-CoA -> 1,3-dihydroxy-N-methylacridone + 4 CoA + 3 CO2; phenylacetyl-CoA + malonyl-CoA -> 2,4,6-trihydroxyphenylbenzylketone + CoA + CO2
KM: 19.7 mM for 4-coumaroyl-CoA (pH 7.0, 30°C)
kcat: 0.034 s-1 for 4-coumaroyl-CoA (pH 7.0, 30°C)
Subunits: x * 45831, calculated
Molecular weight: 45831 Da (x * 45831, calculated)
pH optimum: 7-8
Cloning: expressed in Escherichia coli with an additional hexahistidine tag at the N-terminus

Lukacin, R.; Schreiner, S.; Silber, K.; Matern, U. Starter substrate specificities of wild-type and mutant polyketide synthases from Rutaceae (2005), Phytochemistry, 66, 277-284.
Organisms: Ruta graveolens
Reaction and mechanism: 3 malonyl-CoA + N-methylanthraniloyl-CoA = 4 CoA + 1,3-dihydroxy-N-methylacridone + 3 CO2 + H2O (the starter substrates for chalcone synthase or acridone synthase reaction are placed in different topographies in the active site pocket of the enzymes. Therefore conformational changes in the periphery beyond the active site cavity volumes determine the product formation and interconversion of enzymes by mutation of the active sites is insufficient)
Substrates and products: N-methylanthraniloyl-CoA + 3 malonyl-CoA -> 1,3-dihydroxy-N-methylacridone + CoA + CO2
Variants: the starter substrates for chalcone synthase or acridone synthase reaction are placed in different topographies in the active site pocket of the enzymes. Therefore conformational changes in the periphery beyond the active site cavity volumes determine the product formation and interconversion of enzymes by mutation of the active sites is insufficient
Names used: ACS2

Morita, H.; Kondo, S.; Kato, R.; Wanibuchi, K.; Noguchi, H.; Sugio, S.; Abe, I.; Kohno, T. Crystallization and preliminary crystallographic analysis of an acridone-producing novel multifunctional type III polyketide synthase from Huperzia serrata (2007), Acta Crystallogr. Sect. F, 63, 576-578.
Organisms: Huperzia serrata
Substrates and products: 4-methoxycinnamoyl-CoA + 3 malonyl-CoA -> 4-methoxy-2',4',6'-trihydroxychalcone + CoA + CO2; N-methylanthraniloyl-CoA + 3 malonyl-CoA -> 1,3-dihydroxy-N-methylacridone + CoA + CO2
Crystal structure: using the hanging-drop vapour-diffusion method
Cloning: expression in Escherichia coli
Purification: the recombinant protein by glutathione sepharose affinity column chromatography
Names used: acridone synthase; PKS1 (type III polyketide synthase has 58% identity with acridone synthase from Ruta graveolens)

Rohde, B.; Hans, J.; Martens, S.; Baumert, A.; Hunziker, P.; Matern, U. Anthranilate N-methyltransferase, a branch-point enzyme of acridone biosynthesis (2008), Plant J., 53, 541-553.
Organisms: Ruta graveolens
Substrates and products: N-methylanthraniloyl-CoA + 3 malonyl-CoA -> 1,3-dihydroxy-N-methylacridone + CoA + CO2 (anthraniloyl CoA is not accepted as starter substrate, the anthranilate N-methylation prior to CoA activation is a key step in acridone alkaloid formation, anthranilate N-methyltransferase is a branch-point enzyme of acridone biosynthesis)
Names used: acridone synthase

Mori, T.; Shimokawa, Y.; Matsui, T.; Kinjo, K.; Kato, R.; Noguchi, H.; Sugio, S.; Morita, H.; Abe, I. Cloning and structure-function analyses of quinolone- and acridone-producing novel type III polyketide synthases from Citrus microcarpa (2013), J. Biol. Chem., 288, 28845-28858.
Organisms: Citrus x microcarpa
Protein: acs (U3KRF0)
Substrates and products: 3 malonyl-CoA + 4-coumaroyl-CoA -> 4 CoA + naringenin chalcone + 3 CO2 (product: enzyme accepts 4-coumaroyl-CoA as a starter substrate to yield naringenin chalcone, along with triketide and tetraketide lactone derailment by-products); 3 malonyl-CoA + benzoyl-CoA -> 4 CoA + benzophenone + 3 CO2; 3 malonyl-CoA + hexanoyl-CoA -> 4 CoA + phloroglucinol + 3 CO2; 3 malonyl-CoA + N-methylanthraniloyl-CoA -> 4 CoA + 1,3-dihydroxy-N-methylacridone + N-methylanthraniloyltriacetic acid lactone + 4-hydroxy-N-methylquinolone + 3 CO2 (product: enzyme accepts N-methylanthraniloyl-CoA as the starter substrate to produce the tetraketide 1,3-dihydroxy-N-methylacridone after sequential condensations with three molecules of malonyl-CoA, along with 4-hydroxy-N-methylquinolone and N-methylanthraniloyltriacetic acid lactone. The catalytic efficiency for the formation of the acridone is 2.8fold higher than that of the quinolone)
KM: 0.0043 mM for N-methylanthraniloyl-CoA (product 1,3-dihydroxy-N-methylacridone, pH 7.0, 30°C); 0.0136 mM for 4-coumaroyl-CoA (pH 7.0, 30°C); 0.0374 mM for N-methylanthraniloyl-CoA (product 4-hydroxy-N-methylquinolone, pH 7.0, 30°C)
kcat: 0.023 s-1 for N-methylanthraniloyl-CoA (product 1,3-dihydroxy-N-methylacridone, pH 7.0, 30°C); 0.067 s-1 for N-methylanthraniloyl-CoA (product 4-hydroxy-N-methylquinolone, pH 7.0, 30°C); 0.113 s-1 for 4-coumaroyl-CoA (pH 7.0, 30°C)
kcat/KM: 1.95 mM-1 s-1 for N-methylanthraniloyl-CoA (product 4-hydroxy-N-methylquinolone, pH 7.0, 30°C); 5.4 mM-1 s-1 for N-methylanthraniloyl-CoA (product 1,3-dihydroxy-N-methylacridone, pH 7.0, 30°C); 8.33 mM-1 s-1 for 4-coumaroyl-CoA (pH 7.0, 30°C)
Crystal structure: to 2.35 A resolution. Structure reveals wide active site entrances providing sufficient space to facilitate the binding of the bulky N-methylanthraniloyl-CoA within the catalytic center
Cloning: expression in Escherichia coli
Names used: ACS